# Iltifb
Organism: Mus musculus

Receptors in cell-cell communication lists:
- Il10ra (Interleukin-10 receptor subunit alpha): listed by LIANA mouse consensus
- Il20ra (Interleukin-20 receptor subunit alpha): listed by LIANA mouse consensus
- Il21r (Interleukin-21 receptor): listed by LIANA mouse consensus
- Il22ra2 (Interleukin-22 receptor subunit alpha-2): listed by LIANA mouse consensus